Organism: Homo sapiens

Regulation collected from pathway and interaction resources:
1. DMXL2 (DmX-like protein 2) activates [this gene product] [SIGNOR; PMID 11809763]
2. FOXP3 (Forkhead box protein P3) regulates transcription of [this gene product] [HTRIdb; PMID 20554955]
3. YY1 (Transcriptional repressor protein YY1) induces transcription of [this gene product] [DoRothEA-A, JASPAR, ORegAnno, DoRothEA confidence A; PMID 22951020]
4. Binding partners, no direction known: GABARAPL1 [SPIKE; PMID 20562859]; MAP1LC3A [SPIKE; PMID 20562859]; VAPA [ELM, HINT; PMID 22276202, 24885147, 25612670, 33961781, 35271311]; VAPB [ELM, HINT; PMID 22276202, 24885147, 25612670, 33961781, 35271311]

Intercellular roles and location: intracellular

Target: RAB3GAP1
Identifier: Q15042
Protein name: Rab3 GTPase-activating protein catalytic subunit